Enfuvirtide (USAN/INN)
KEGG drug D02499
Also called: Fuzeon (TN)

Properties:
* Formula: C204H301N51O64
* Exact mass: 4489.1866
* Mol weight: 4491.87
* Type: Peptide
* Sequence: Ac-Tyr Thr Ser Leu Ile His Ser Leu Ile Glu Glu Ser Gln Asn Gln Gln Glu Lys Asn Glu Gln Glu Leu Leu Glu Leu Asp Lys Trp Ala Ser Leu Trp Asn Trp Phe-NH2

Efficacy:
* Antiviral, HIV-1 gp41 fusion inhibitor

Diseases:
* HIV-1 infection

Targets:
* HIV-1 gp41

Pathways of the targets:
* Viral genome structure (ko03230)
* Viral life cycle - HIV-1 (ko03250)

Class:
* Antiviral
* DG03107  Anti-HIV agent

Classification:
* Anatomical Therapeutic Chemical (ATC) classification > J ANTIINFECTIVES FOR SYSTEMIC USE > J05 ANTIVIRALS FOR SYSTEMIC USE > J05A DIRECT ACTING ANTIVIRALS > J05AX Other antivirals > J05AX07 Enfuvirtide
* USP drug classification > Antivirals > Anti-HIV Agents, Other > Enfuvirtide
* Drug groups > Antiviral > DG03107  Anti-HIV agent
* Drug classes > Antiviral > DG03107  Anti-HIV agent
* Antimicrobials > Antivirals > Entry, fusion or uncoating inhibitor > HIV gp41/gp120
* Antimicrobials abbreviations > Antivirals > Entry, fusion or uncoating inhibitor > HIV gp41/gp120
* New drug approvals in the USA [br08319.html] > New molecular entities and new therapeutic biological products
* New drug approvals in Europe [br08329.html] > European public assessment reports (EPAR) authorised medicine
* New drug approvals in the USA, Europe and Japan [br08328.html] > Approval dates by FDA, EMA and PMDA

Comment:
* ATC code: J05AX07

Cross-references:
* CAS: 159519-65-0
* PubChem: 17396673
* ChEBI: 608828
* NIKKAJI: J2.173.441A
